Candidate Homo sapiens genes, from OCR of the figure and alias matching: CHUK, TNF, HAPLN1, NFKBIA

Caption: Schematic of proposed role of HAPLN1 in myeloma. MM-BMSCs secrete HAPLN1. Secreted proteases produced by MM-BMSCs, MM cells, or possibly other cell types in the tumor microenvironment process HAPLN1 into PTR1/PTR2-containing fragments to induce an atypical NF-κB signaling pathway in myeloma plasma B-cells leading to bortezomib-resistant survival of MM cells. This pathway involves IKK activation and IκBα phosphorylation, but polyubiquitination of IκBα is hardly detected (denoted by a lighter and shorter ubiquitin chain). In contrast, TNFα activates the canonical NF-κB pathway that is sensitive to bortezomib inhibition, and both IκBα phosphorylation and polyubiquitination are readily detectable.
Paper: Hyaluronan and proteoglycan link protein 1 (HAPLN1) activates bortezomib-resistant NF-κB activity and increases drug resistance in multiple myeloma. Mailee Huynh, et al. J Biol Chem. 2018 Feb 16;293(7):2452-2465. PMC5818187, F8
Pathway figure: Schematic of proposed role of HAPLN1 in myeloma
